Serine/threonine-protein kinase 19 (gene STK19, UniProt P49842, HMDBP01467, locus 6p21.3); also called Protein G11, Protein RP1

Organism: Homo sapiens
Location: Nucleus
General function: Involved in ATP binding
Specific function: Seems to be a protein kinase. In vitro it can phosphorylate casein-alpha on serine and threonine residues and histones on serine residues
Domains: Stk19 (PF10494)

Associated metabolites
Manganese

References
PMID 14574404, PMID 14656967, PMID 17344846, PMID 8012361, PMID 8132574, PMID 8575831, PMID 9812991, PMID 15986447